Pathway: phospholipid metabolism
Organism: Methylorubrum extorquens (strain CM4 / NCIMB 13688) (Methylobacterium extorquens)

Class: Lipid metabolism

Member: Glycerol-3-phosphate acyltransferase, gene plsY (Mchl_3637), UniProt B7KWA0, EC 2.3.1.275
  an acyl phosphate + sn-glycerol 3-phosphate = a 1-acyl-sn-glycero-3-phosphate + phosphate [RHEA:34075]
  Location: Cell inner membrane; Multi-pass membrane protein
  Function: Catalyzes the transfer of an acyl group from acyl-phosphate (acyl-PO(4)) to glycerol-3-phosphate (G3P) to form lysophosphatidic acid (LPA). This enzyme utilizes acyl-phosphate as fatty acyl donor, but not acyl-CoA or acyl-ACP.
  Evidence for the pathway: by sequence model
